MNXR109832: cyclic-imide amidohydrolase (decyclicizing)

Reaction: H(+) (MNXM1) + maleamate (MNXM902) = maleimide (MNXM4663) + H2O (WATER)
Mass and charge balanced.
EC numbers: 3.5.2.16 (maleimide hydrolase)

The same reaction in each source database:
- KEGG R05781 (cyclic-imide amidohydrolase (decyclicizing)): Maleimide + H2O <=> Maleamate
- MetaCyc 3.5.2.16-RXN: H2O + maleimide = H+ + maleamate
- Rhea 24476: maleimide + H2O = maleamate + H(+)
- SABIO-RK 5373: H2O + Maleimide = Maleamate
- ModelSEED rxn04032 (cyclic-imide amidohydrolase (decyclicizing); R05781; cyclic imide hydrolase; cyclic-imide amidohydrolase (decyclicizing) [misprint]; cyclic-imide amidohydrolase (decyclizing); imidase; maleimide hydrolase): H2O + Maleimide = H+ + Maleamate
